MNXR116366: RXN-10431.c

Reaction: diphosphate (MNXM11) + (indol-3-yl)acetyl-L-methionine (MNXM18659) + H(+) (MNXM1) + AMP (MNXM728294) = (indol-3-yl)acetate (MNXM383) + ATP (MNXM3) + L-methionine (MNXM738804)
Mass and charge balanced.
Compounds:
- diphosphate (MNXM11; chebi:33019), HO7P2, charge -3, SMILES [H]OP(=O)([O-])OP(=O)([O-])[O-]
- (indol-3-yl)acetyl-L-methionine (MNXM18659; metacycM:CPD-11228), C15H17N2O3S, charge -1, SMILES CSCC[C@H](NC(=O)CC1=CNC2=C1C=CC=C2)C(=O)[O-]
- H(+) (MNXM1; mnx:PROTON), H, charge 1, SMILES [H+]
- AMP (MNXM728294; chebi:456215), C10H12N5O7P, charge -2, SMILES NC1=NC=NC2=C1N=CN2[C@@H]1O[C@H](COP(=O)([O-])[O-])[C@@H](O)[C@H]1O
- (indol-3-yl)acetate (MNXM383; chebi:30854), C10H8NO2, charge -1, SMILES O=C([O-])CC1=CNC2=C1C=CC=C2
- ATP (MNXM3; chebi:30616), C10H12N5O13P3, charge -4, SMILES NC1=NC=NC2=C1N=CN2[C@@H]1O[C@H](COP(=O)([O-])OP(=O)([O-])OP(=O)([O-])[O-])[C@@H](O)[C@H]1O
- L-methionine (MNXM738804; chebi:57844), C5H11NO2S, charge 0, SMILES CSCC[C@H]([NH3+])C(=O)[O-]
EC numbers: 6.3; 6.3.-.-

The same reaction in each source database:
- MetaCyc RXN-10431: (indol-3-yl)acetate + L-methionine + ATP => H+ + (indol-3-yl)acetyl-L-methionine + AMP + diphosphate
- ModelSEED rxn20905 (RXN-10431.c): ATP + L-Methionine + Indoleacetate = PPi + AMP + 2 H+ + IAA-Met
